Text mining of the figure suggests these Mus musculus genes: Irs1, Pten, oh

Caption: Schematic diagram of the mechanisms of action of palmatine.
Paper: Comparative Studies of Palmatine with Metformin and Glimepiride on the Modulation of Insulin Dependent Signaling Pathway In Vitro, In Vivo & Ex Vivo. Okechukwu Patrick Nwabueze, et al. Pharmaceuticals (Basel). 2022 Nov;15(11):1317. PMC9695187, F8
Pathway figure: Comparative Studies of Palmatine with Metformin and Glimepiride on the Modulation of Insulin Dependent Signaling Pathway In Vitro, In Vivo & Ex Vivo
